3-hydroxybutane-1,2,3-tricarboxylate = 2-methyl-cis-aconitate + H2O
Rhea reaction RHEA:57500

Left side:
- 3-hydroxybutane-1,2,3-tricarboxylate: CHEBI:141790; formula C7H7O7, charge -3; SMILES CC(O)(C(=O)[O-])C(CC(=O)[O-])C(=O)[O-]
Right side:
- 2-methyl-cis-aconitate [(Z)-but-2-ene-1,2,3-tricarboxylate]: CHEBI:57872; formula C7H5O6, charge -3; SMILES C/C(C(=O)[O-])=C(\CC(=O)[O-])C(=O)[O-]
- H2O [water]: CHEBI:15377; formula H2O, charge 0; SMILES O
Reaction SMILES (left to right): CC(O)(C(=O)[O-])C(CC(=O)[O-])C(=O)[O-]>>C/C(C(=O)[O-])=C(\CC(=O)[O-])C(=O)[O-].[H]O[H]
Status: approved, chemically balanced.
General form of 1 reaction(s):
- (2S,3R)-3-hydroxybutane-1,2,3-tricarboxylate = 2-methyl-cis-aconitate + H2O (RHEA:17941)

Enzymes curated in Swiss-Prot (1 proteins, 1 organisms):
- Bacillus subtilis (strain 168): citB, Aconitate hydratase A (P09339; experimental; PMID:28956599)

Literature: PMID:28956599
